Functions of E-cadherin and N-cadherin
The E-Cadherin and N-Cadherin Switch in Epithelial-to-Mesenchymal Transition: Signaling, Therapeutic Implications, and Challenges. Chin-Yap Loh, et al. Cells. 2019 Oct;8(10):1118. PMC6830116, F2

Functions of E-cadherin and N-cadherin. E-cadherin junctions form the stable adherens junction and enable strong cell–cell contact. As p120 catenin and β-catenin are strongly bound to the E-cadherin complex, they are not available to activate Wnt/β-catenin pathway and P13K pathway. N-cadherin junction enables the stabilization of fibroblast growth factor receptor (FGFR) which leads to activation of MAPK/ERK pathway and activates the PI3K pathway in association with PDGFR to enhance cell survival and migration. Abbreviations: PI3K = Phosphoinositide-3-kinase; RAC = Ras-related C3 Botulinum Toxin Substrate; GSK3 = Glycogen Synthase Kinase 3; TCF = T-cell Factor; PDGFR: Platelet-derived Growth Factor Receptor; FGFR: Fibroblast Growth Factor Receptor; MAPK = Mitogen-activated Protein Kinase; ERK = Extracellular Signal-regulated Kinases.

Candidate Homo sapiens genes, from OCR of the figure and alias matching: ACTA1, ACTA2, ACTB, ACTC1, ACTG1, ACTG2, CTNNB1, FGFR4, FGFR1, FGFR3, FGFR2, FGFRL1, GSK3B, GSK3A, MAPK14, MAPK1, MAPK3, MAPK8, MAPK11, MAPK9, MAPK10, MAPK13, MAPK12, CDH2, PDGFRA, PDGFRB, RHOG, RAC1, RAC2, RAC3, WNT16, WNT4, WNT1, WNT2, WNT3, WNT5A, WNT6, WNT7A, WNT7B, WNT8A, WNT8B, WNT10B, WNT11, WNT2B, WNT9A, WNT9B, WNT10A, WNT5B, WNT3A
